Pathway: glycolysis
Organism: Zea mays (Maize)

Class: Carbohydrate degradation

Sub-pathway: D-glyceraldehyde 3-phosphate and glycerone phosphate from D-glucose
Step 2 of 4: Glucose-6-phosphate isomerase, cytosolic, gene PHI1, UniProt P49105, EC 5.3.1.9
  alpha-D-glucose 6-phosphate = beta-D-fructose 6-phosphate [RHEA:11816]
  Location: Cytoplasm
Step 4 of 4: Fructose-bisphosphate aldolase, cytoplasmic isozyme, UniProt P08440, EC 4.1.2.13
  beta-D-fructose 1,6-bisphosphate = D-glyceraldehyde 3-phosphate + dihydroxyacetone phosphate [RHEA:14729]
  Location: Cytoplasm

Sub-pathway: D-glyceraldehyde 3-phosphate from glycerone phosphate
Step 1 of 1: Triosephosphate isomerase, cytosolic, UniProt P12863, EC 5.3.1.1
  D-glyceraldehyde 3-phosphate = dihydroxyacetone phosphate [RHEA:18585]
  Location: Cytoplasm

Sub-pathway: pyruvate from D-glyceraldehyde 3-phosphate
Step 1 of 5: Glyceraldehyde-3-phosphate dehydrogenase 1, cytosolic, gene GAPC1, UniProt P08735, EC 1.2.1.12
  D-glyceraldehyde 3-phosphate + phosphate + NAD(+) = (2R)-3-phospho-glyceroyl phosphate + NADH + H(+) [RHEA:10300]
  Location: Cytoplasm
Step 1 of 5: Glyceraldehyde-3-phosphate dehydrogenase 2, cytosolic, gene GAPC2, UniProt Q09054, EC 1.2.1.12
  D-glyceraldehyde 3-phosphate + phosphate + NAD(+) = (2R)-3-phospho-glyceroyl phosphate + NADH + H(+) [RHEA:10300]
  Location: Cytoplasm
Step 1 of 5: Glyceraldehyde-3-phosphate dehydrogenase 3, cytosolic, gene GAPC3, UniProt Q43247, EC 1.2.1.12
  D-glyceraldehyde 3-phosphate + phosphate + NAD(+) = (2R)-3-phospho-glyceroyl phosphate + NADH + H(+) [RHEA:10300]
  Location: Cytoplasm
Step 3 of 5: 2,3-bisphosphoglycerate-independent phosphoglycerate mutase, UniProt P30792, EC 5.4.2.12
  (2R)-2-phosphoglycerate = (2R)-3-phosphoglycerate [RHEA:15901]
  Cofactors: Mn(2+)
  Location: Cytoplasm
Step 4 of 5: Enolase 1, gene ENO1, UniProt P26301, EC 4.2.1.11
  (2R)-2-phosphoglycerate = phosphoenolpyruvate + H2O [RHEA:10164]
  Cofactors: Mg(2+)
  Location: Cytoplasm
Step 4 of 5: Enolase 2, gene ENO2, UniProt P42895, EC 4.2.1.11
  (2R)-2-phosphoglycerate = phosphoenolpyruvate + H2O [RHEA:10164]
  Cofactors: Mg(2+)
  Location: Cytoplasm
